RXRA: innate immunity interactions
Curated in InnateDB. Organism: Homo sapiens.

BIRC3 interacts with RXRA (physical association; BIRC3 dna). chromatin immunoprecipitation assay, epithelial cell, medullary breast carcinoma cell, PMID 20102612
CXCR5 physically interacts with RXRA (physical interaction; CXCR5 dna). electrophoretic mobility shift assay, PMID 14993281
Complex of 3 interactors (physical association). electrophoretic mobility supershift assay, PMID 14507914
Complex of 3 interactors (physical association). electrophoretic mobility supershift assay, epithelial cell, colorectal adenocarcinoma cell line, PMID 17696881
Complex of 3 interactors (physical interaction; Ccl6 dna). pull down, PMID 20498053
Complex of 3 interactors (physical interaction; Ccl9 dna). pull down, PMID 20498053
Complex of 3 interactors (transcriptional regulation). electrophoretic mobility shift assay, PMID 17015477
IGHE interacts with RXRA (physical association; IGHE dna). chromatin immunoprecipitation assay, B cell, peripheral blood mononuclear cell, PMID 20926124
MED1 physically interacts with RXRA (physical interaction). pull down, PMID 10891484; pull down, PMID 11027271; two hybrid, PMID 10935544
NOS2 interacts with RXRA (physical association; NOS2 dna). chromatin immunoprecipitation assay, epithelial cell, colorectal cancer cell line, PMID 19732722
Phosphorylation of RXRA by MAPK3 (phosphorylation; MAPK3 as enzyme, RXRA as enzyme target). in-gel kinase assay, PMID 10383391
Phosphorylation of RXRA by CDK1 (phosphorylation; CDK1 as enzyme, RXRA as enzyme target). in-gel kinase assay, PMID 10383391
RARB interacts with RXRA (physical association; RARB dna). chromatin immunoprecipitation assay, epithelial cell, medullary breast carcinoma cell, PMID 20102612
RXRA interacts with RORC (physical association; RORC dna). chromatin immunoprecipitation assay, lymphoid cell, PMID 24670648
RXRA interacts with STAT1 (physical association). pull down, epithelial cell, embryonic kidney cell line, PMID 21988832; affinity chromatography technology, PMID 21988832
TRPV4 interacts with RXRA (physical association; TRPV4 dna). chromatin immunoprecipitation assay, B cell, peripheral blood mononuclear cell, PMID 20926124